dynein cytoplasmic 1 heavy chain
KEGG ortholog K10413
Symbol: DYNC1H

Pathways
* Phagosome (map04145)
* Motor proteins (map04814)
* Vasopressin-regulated water reabsorption (map04962)
* Salmonella infection (map05132)

Diseases
* Charcot-Marie-Tooth disease (H00264)
* Spinal muscular atrophy (H00455)
* Autosomal dominant intellectual developmental disorder (H00773)
* Complex cortical dysplasia with other brain malformations (H01881)

Functional classification
* KEGG Orthology (KO) > Brite Hierarchies > Protein families: genetic information processing > Chromosome and associated proteins
* KEGG Orthology (KO) > Brite Hierarchies > Protein families: signaling and cellular processes > Cytoskeleton proteins
* KEGG Orthology (KO) > Brite Hierarchies > Protein families: signaling and cellular processes > Exosome
* Chromosome and associated proteins > Eukaryotic type > Centromeric chromatin formation proteins > SAC (spindle assembly checkpoint) factors > Motor proteins > Dynein complex
* Cytoskeleton proteins > Eukaryotic cytoskeleton proteins > Microtubules > Tubulin-binding proteins > Dyneins
* Exosome > Exosomal proteins > Proteins found in most exosomes

Genes in model organisms
* Homo sapiens (human): DYNC1H1
* Mus musculus (house mouse): Dync1h1
* Drosophila melanogaster (fruit fly): Dhc64C
* Caenorhabditis elegans (nematode): dhc-1
* Saccharomyces cerevisiae (budding yeast): DYN1
* Rattus norvegicus (rat): Dync1h1
* Danio rerio (zebrafish): dync1h1
* Schizosaccharomyces pombe (fission yeast): dhc1

References
* Lee WL et al. The offloading model for dynein function: differential function of motor subunits. J Cell Biol 168:201-7 (2005) doi:10.1083/jcb.200407036
